MNXR150589: (2E,6E)-farnesyl-diphosphate diphosphate-lyase (cis-muuroladiene-forming)

Reaction: diphosphate (MNXM11) + cis-muurola-4(14),5-diene (MNXM737407) = (2E,6E)-farnesyl diphosphate (MNXM1363833)
Mass and charge balanced.
Compounds:
- diphosphate (MNXM11; chebi:33019), HO7P2, charge -3, SMILES [H]OP(=O)([O-])OP(=O)([O-])[O-]
- cis-muurola-4(14),5-diene (MNXM737407; chebi:61688), C15H24, charge 0, SMILES C=C1C=C2[C@@H](CC1)[C@H](C)CC[C@@H]2C(C)C
- (2E,6E)-farnesyl diphosphate (MNXM1363833; chebi:175763), C15H25O7P2, charge -3, SMILES CC(C)=CCC/C(C)=C/CC/C(C)=C/COP(=O)([O-])OP(=O)([O-])[O-]
EC numbers: 4.2.3.67 (cis-muuroladiene synthase)

The same reaction in each source database:
- MetaCyc RXN-9963: (2E,6E)-farnesyl diphosphate => cis-muurola-4(14),5-diene + diphosphate
- Rhea 29491: (2E,6E)-farnesyl diphosphate = cis-muurola-4(14),5-diene + diphosphate
- ModelSEED rxn16469 ((2E,6E)-farnesyl-diphosphate diphosphate-lyase (cis-muuroladiene-forming); MxpSS1; R09627; cis-muuroladiene synthase): Farnesyldiphosphate = PPi + H+ + cis-Muurola-4(14),5-diene
